Reaction: Calmodulin + CRCK1 = Enzyme-ligand complex
Not balanced or not checked.
Compounds:
- Calmodulin (MNXM1099589; sabiorkM:1335)
- CRCK1 (MNXM1100271; sabiorkM:31348)
- Enzyme-ligand complex (MNXM162296; sabiorkM:29030)

The same reaction in each source database:
- SABIO-RK: Calmodulin + CRCK1 = Enzyme-ligand complex

Names: non-specific serine/threonine protein kinase
EC numbers: 2.7.11.1 (non-specific serine/threonine protein kinase)
Source identifiers: SABIO-RK 15240
MetaNetX MNXR173011
